MNXR187294: reaction in the MetaNetX namespace

Reaction: dehydroabietadiene-diol + Flavin + H2O = Reduced flavin + O2 + dehydroabietadienol
Not balanced or not checked.
Compounds:
- dehydroabietadiene-diol (MNXM11313; metacycM:CPD-8723), C20H30O2, charge 0, SMILES CC(C)C1=CC=C2C(=C1)CCC1[C@](C)(C(O)O)CCC[C@]21C
- Flavin (MNXM729101; seedM:cpd11630), C12H9N4O2*, charge 0, SMILES [*]N1C2=CC(C)=C(C)C=C2N=C2C(=O)NC(=O)N=C21
- H2O (WATER; mnx:WATER), H2O, charge 0, SMILES [H]O[H]
- Reduced flavin (MNXM728242; seedM:cpd21035), C12H11N4O2*, charge 0, SMILES [*]N1C2=CC(C)=C(C)C=C2NC2C(=O)NC(=O)N=C21
- O2 (MNXM735438; chebi:15379), O2, charge 0, SMILES O=O
- dehydroabietadienol (MNXM738350; metacycM:CPD-8722), C20H30O, charge 0, SMILES CC(C)C1=CC=C2C(=C1)CCC1[C@](C)(CO)CCC[C@]21C

The same reaction in each source database:
- ModelSEED rxn47151: O2 + Reduced flavin + dehydroabietadienol = H2O + H+ + Flavin + dehydroabietadiene-diol
